Data on one enzyme class from the literature (BRENDA) (part 3 of 4)
Natural substrates and products in Streptococcus pyogenes: D-glyceraldehyde 3-phosphate + NADP+ + H2O -> 3-phospho-D-glycerate + NADPH + H+ [Iddar 2005]
Substrates and products in Streptococcus pyogenes: D-glyceraldehyde-3-phosphate + NADP+ -> D-3-phosphoglycerate + NADPH [Iddar 2003]
Cofactors in Streptococcus pyogenes: NADPH [Iddar 2005]
Inhibitors (-) in Streptococcus pyogenes: iodoacetamide (1 mM, 85% inhibition) [Iddar 2003]
KM in Streptococcus pyogenes: 0.385 mM for NADP+ (pH 8.5, 25°C) [Iddar 2003]; 0.666 mM for D-Glyceraldehyde-3-phosphate (pH 8.5, 25°C) [Iddar 2003]
Specific activity in Streptococcus pyogenes: 143.2 µmol/min/mg [Iddar 2003]; 0.017 µmol/min/mg [Iddar 2005]
Subunits in Streptococcus pyogenes: tetramer (4 * 55000, SDS-PAGE) [Iddar 2003]
Molecular weight in Streptococcus pyogenes: 55000 Da (4 * 55000, SDS-PAGE) [Iddar 2003]; 224000 Da (non-denaturing PAGE) [Iddar 2003]; 55000 Da (determined by SDS-PAGE and immunodetection) [Iddar 2005]
pH optimum in Streptococcus pyogenes: 8.5 [Iddar 2003]; 8.5 (activity assay) [Iddar 2005]
pH range in Streptococcus pyogenes: 7.5-12 (pH 7.5: about 35% of maximal activity, pH 12.0: about 60% of maximal activity) [Iddar 2003]
Temperature optimum in Streptococcus pyogenes: 60 °C [Iddar 2003]; 25 °C (activity assay) [Iddar 2005]
pI in Streptococcus pyogenes: 4.9 (chromatofocusing) [Iddar 2003]
Thermal stability in Streptococcus pyogenes: 45 °C (10 min, inactivation above) [Iddar 2003]; 75 °C (10 min, complete inactivation) [Iddar 2003]
Cloning in Streptococcus pyogenes: expression by functional complementation of the Escherichia coli gap mutant W3CG [Iddar 2003]
Purification in Streptococcus pyogenes: recombinant enzyme [Iddar 2003]; cell-free extract preparation [Iddar 2005]
Natural substrates and products in Hevea brasiliensis: D-glyceraldehyde-3-phosphate + NADP+ => D-3-phosphoglycerate + NADPH [Jacob 1972]
Substrates and products in Hevea brasiliensis: D-glyceraldehyde 3-phosphate + NAD+ + H2O <=> 3-phospho-D-glycerate + NADH + H+ [Jacob 1972]
Cofactors in Hevea brasiliensis: NAD+ (low activity) [Jacob 1972]; NADP+ [Jacob 1972]
Activators (+) in Hevea brasiliensis: ADP (3 mM, in coupled assay with aldolase) [Jacob 1972]; AMP (3 mM, in coupled assay with aldolase) [Jacob 1972]; ATP (3 mM, in coupled assay with aldolase) [Jacob 1972]
Inhibitors (-) in Hevea brasiliensis: Ca2+ [Jacob 1972]; iodoacetamide [Jacob 1972]; Mg2+ [Jacob 1972]; NADH [Jacob 1972]; phosphate [Jacob 1972]
KM in Hevea brasiliensis: 0.01 mM for NADP+ (coupled assay with aldolase) [Jacob 1972]; 1.2 mM for NAD+ (glyceraldehyde 3-phosphate) [Jacob 1972]
Specific activity in Hevea brasiliensis: 32.4 µmol/min/mg (purified enzyme) [Jacob 1972]
Localisation in Hevea brasiliensis: aqueous phase of latex after centrifugation at 38000 x g [Jacob 1972]
Source tissue in Hevea brasiliensis: latex [Jacob 1972]
Subunits in Hevea brasiliensis: tetramer [Jacob 1972]
Molecular weight in Hevea brasiliensis: 190000-200000 Da (gel filtration) [Jacob 1972]
pH optimum in Hevea brasiliensis: 8.6 [Jacob 1972]
Thermal stability in Hevea brasiliensis: 60 °C (6 min, 89% inactivation) [Jacob 1972]
Natural substrates and products in Zea mays: D-glyceraldehyde-3-phosphate + NADP+ => D-3-phosphoglycerate + NADPH [Kelly 1973]
Substrates and products in Zea mays: D-glyceraldehyde 3-phosphate + NADP+ + H2O => 3-phospho-D-glycerate + NADPH + H+ [Bustos 2008]
Cofactors in Zea mays: NADP+ [Kelly 1973, Bustos 2008]
Activators (+) in Zea mays: methyl viologen (the specific activity of the enzyme increases up to 2fold after oxidative conditions imposed by methylviologen, expression of NP-Ga3PDHase in plants is induced by high treatments with methyl viologen) [Bustos 2008]
Inhibitors (-) in Zea mays: 3-phosphohydroxypyruvate [Kelly 1973]; D-erythrose 4-phosphate [Kelly 1973]; Phosphoglycolate [Kelly 1973]; H2O2 (72% residual activity at 1 mM H2O2) [Bustos 2008]; Mg2+ (near 75% of the activity is lost when 5 mM Mg2+ is included in the incubation medium) [Bustos 2008]
KM in Zea mays: 0.0035 mM for NADP+ [Kelly 1973]; 0.019 mM for D-glyceraldehyde 3-phosphate [Kelly 1973]
Localisation in Zea mays: cytosol [Bustos 2008]
Source tissue in Zea mays: leaf [Kelly 1973]; seedling [Bustos 2008]
Oxidation stability in Zea mays: a relative stability of NP-Ga3PDHase mainly accounts for the increase in specific activity observed in treatments with low and medium levels (up to 0.01 mM) of methyl viologen [Bustos 2008]
Purification in Zea mays: partial [Kelly 1973]; partial purification [Bustos 2008]
Reaction and mechanism in Synechococcus sp.: D-glyceraldehyde 3-phosphate + NADP+ + H2O = 3-phospho-D-glycerate + NADPH + H+ (probably identical with EC 1.2.1.13) [Tamoi 1996, Nakamura 2001]
Substrates and products in Synechococcus sp.: 3-phospho-D-glycerate + NADH + H+ <=> D-glyceraldehyde 3-phosphate + NAD+ + H2O [Tamoi 1996]; D-glyceraldehyde-3-phosphate + NADP+ <=> D-3-phosphoglycerate + NADPH [Tamoi 1996, Nakamura 2001]
Cofactors in Synechococcus sp.: NADH (low activity) [Tamoi 1996]; NADP+ (preference for) [Tamoi 1996]; NADPH [Tamoi 1996]; NADP+ [Nakamura 2001]
Activators (+) in Synechococcus sp.: only slightly activated by light, dithiothreitol and ATP [Nakamura 2001]
KM in Synechococcus sp.: 0.062 mM for NADPH (3-phosphoglycerate) [Tamoi 1996]; 0.42 mM for NADH (3-phosphoglycerate) [Tamoi 1996]
Specific activity in Synechococcus sp.: 26.9 µmol/min/mg (purified enzyme, NADH) [Tamoi 1996]; 150.5 µmol/min/mg (purified native and recombinat enzyme, NADPH) [Tamoi 1996]
Subunits in Synechococcus sp.: tetramer (4 * 41000, SDS-PAGE) [Tamoi 1996]; tetramer [Nakamura 2001]
Molecular weight in Synechococcus sp.: 41000 Da (4 * 41000, SDS-PAGE) [Tamoi 1996]; 160000 Da (gel filtration) [Tamoi 1996]
Oxidation stability in Synechococcus sp.: native and recombinant enzyme resistent to 1 mM H2O2 [Tamoi 1996]
Crystal structure in Synechococcus sp.: hanging-drop vapour-diffusion method, ammonium sulfate as a precipitant, comparison of crystal structure of NADP+-dependent cytosolic and chloroplastic enzymes and NAD+-dependent enzymes [Nakamura 2001]
Cloning in Synechococcus sp.: overexpression in Escherichia coli BL21(DE3)-pLysS [Tamoi 1996, Nakamura 2001]
Natural substrates and products in Thermococcus kodakarensis: DL-glyceraldehyde 3-phosphate + NADP+ + H2O -> 3-phospho-DL-glycerate + NADPH + H+ [Matsubara 2011]; the enzyme does not react with formaldehyde, acetaldehyde, propionaldehyde, butylaldehyde, valeraldehyde, caproaldehyde, betaine aldehyde, glycolaldehyde, succinic semialdehyde or glyceraldehyde [Matsubara 2011]
Cofactors in Thermococcus kodakarensis: NAD+ (enzyme activity is observed with both NAD+ and NADP+, but NADP+ is the preferred cofactor) [Matsubara 2011]; NADP+ (enzyme activity is observed with both NAD+ and NADP+, but NADP+ is the preferred cofactor) [Matsubara 2011]
Activators (+) in Thermococcus kodakarensis: D-glucose 1-phosphate [Matsubara 2011]
Inhibitors (-) in Thermococcus kodakarensis: D-glyceraldehyde 3-phosphate (substrate inhibition) [Matsubara 2011]; L-Glyceraldehyde 3-phosphate (non-competitive inhibition) [Matsubara 2011]
Ki in Thermococcus kodakarensis: 36.5 mM for D-glyceraldehyde 3-phosphate (in 100 mM MES/KOH (pH 7.0), at 70°C) [Matsubara 2011]
Function in Thermococcus kodakarensis: malfunction (DELTAgapN cells do not grow under glycolytic conditions) [Matsubara 2011]; metabolism (the enzyme plays a key role in providing NADPH under glycolytic conditions) [Matsubara 2011]
Subunits in Thermococcus kodakarensis: homotetramer (4 * 55486, calculated from amino acid sequence) [Matsubara 2011]
Molecular weight in Thermococcus kodakarensis: 55486 Da (4 * 55486, calculated from amino acid sequence) [Matsubara 2011]; 230000 Da (gel filtration) [Matsubara 2011]
Cloning in Thermococcus kodakarensis: expressed in Escherichia coli BL21(DE3) CodonPlus RIL cells [Matsubara 2011]
Purification in Thermococcus kodakarensis: heat treatment (85°C, 30 min), anion exchange chromatography and gel filtration [Matsubara 2011]
Natural substrates and products in Pisum sativum: D-glyceraldehyde-3-phosphate + NADP+ => D-3-phosphoglycerate + NADPH [Kelly 1973]
Cofactors in Pisum sativum: NADP+ [Kelly 1973]
Inhibitors (-) in Pisum sativum: 3-phosphohydroxypyruvate [Kelly 1973]; D-erythrose 4-phosphate [Kelly 1973]; D-ribose 5-phosphate [Kelly 1973]; L-Glyceraldehyde 3-phosphate [Kelly 1973]; Phosphoglycolate [Kelly 1973]
KM in Pisum sativum: 0.0035 mM for NADP+ [Kelly 1973]; 0.017-0.022 mM for D-glyceraldehyde 3-phosphate [Kelly 1973]
Specific activity in Pisum sativum: 0.55 µmol/min/mg [Kelly 1973]
Source tissue in Pisum sativum: cotyledon [Kelly 1973]; shoot [Kelly 1973]
pH optimum in Pisum sativum: 8.2 [Kelly 1973]
pH range in Pisum sativum: 6.6-8.8 [Kelly 1973]
Purification in Pisum sativum: partial [Kelly 1973]
Natural substrates and products in Bacillus cereus: D-glyceraldehyde 3-phosphate + NADP+ + H2O -> 3-phospho-D-glycerate + NADPH + H+ [Iddar 2005]
Cofactors in Bacillus cereus: NADPH [Iddar 2005]
Specific activity in Bacillus cereus: 0.04 µmol/min/mg [Iddar 2005]
Molecular weight in Bacillus cereus: 46000 Da (determined by SDS-PAGE and immunodetection) [Iddar 2005]
pH optimum in Bacillus cereus: 8.5 (activity assay) [Iddar 2005]
Temperature optimum in Bacillus cereus: 25 °C (activity assay) [Iddar 2005]
Purification in Bacillus cereus: cell-free extract preparation [Iddar 2005]
Natural substrates and products in Bacillus licheniformis: D-glyceraldehyde 3-phosphate + NADP+ + H2O -> 3-phospho-D-glycerate + NADPH + H+ [Iddar 2005]
Cofactors in Bacillus licheniformis: NADPH [Iddar 2005]
Specific activity in Bacillus licheniformis: 0.099 µmol/min/mg [Iddar 2005]
Molecular weight in Bacillus licheniformis: 52000 Da (determined by SDS-PAGE and immunodetection) [Iddar 2005]
pH optimum in Bacillus licheniformis: 8.5 (activity assay) [Iddar 2005]
Temperature optimum in Bacillus licheniformis: 25 °C (activity assay) [Iddar 2005]
Purification in Bacillus licheniformis: cell-free extract preparation [Iddar 2005]
Natural substrates and products in Bacillus thuringiensis: D-glyceraldehyde 3-phosphate + NADP+ + H2O -> 3-phospho-D-glycerate + NADPH + H+ [Iddar 2005]
Cofactors in Bacillus thuringiensis: NADPH [Iddar 2005]
Specific activity in Bacillus thuringiensis: 0.01 µmol/min/mg [Iddar 2005]
Molecular weight in Bacillus thuringiensis: 47000 Da (determined by SDS-PAGE and immunodetection) [Iddar 2005]
pH optimum in Bacillus thuringiensis: 8.5 (activity assay) [Iddar 2005]
Temperature optimum in Bacillus thuringiensis: 25 °C (activity assay) [Iddar 2005]
Purification in Bacillus thuringiensis: cell-free extract preparation [Iddar 2005]
Natural substrates and products in Clostridioides difficile: D-glyceraldehyde 3-phosphate + NADP+ + H2O -> 3-phospho-D-glycerate + NADPH + H+ [Iddar 2005]
Cofactors in Clostridioides difficile: NADPH [Iddar 2005]
Specific activity in Clostridioides difficile: 0.04 µmol/min/mg [Iddar 2005]
Molecular weight in Clostridioides difficile: 55000 Da (determined by SDS-PAGE and immunodetection) [Iddar 2005]
pH optimum in Clostridioides difficile: 8.5 (activity assay) [Iddar 2005]
Temperature optimum in Clostridioides difficile: 25 °C (activity assay) [Iddar 2005]
Purification in Clostridioides difficile: cell-free extract preparation [Iddar 2005]
Natural substrates and products in Clostridium perfringens: D-glyceraldehyde 3-phosphate + NADP+ + H2O -> 3-phospho-D-glycerate + NADPH + H+ [Iddar 2005]
Cofactors in Clostridium perfringens: NADPH [Iddar 2005]
Specific activity in Clostridium perfringens: 0.011 µmol/min/mg [Iddar 2005]
Molecular weight in Clostridium perfringens: 48000 Da (determined by SDS-PAGE and immunodetection) [Iddar 2005]
pH optimum in Clostridium perfringens: 8.5 (activity assay) [Iddar 2005]
Temperature optimum in Clostridium perfringens: 25 °C (activity assay) [Iddar 2005]
Purification in Clostridium perfringens: cell-free extract preparation [Iddar 2005]
Natural substrates and products in Clostridium sporogenes: D-glyceraldehyde 3-phosphate + NADP+ + H2O -> 3-phospho-D-glycerate + NADPH + H+ [Iddar 2005]
Cofactors in Clostridium sporogenes: NADPH [Iddar 2005]
Specific activity in Clostridium sporogenes: 0.037 µmol/min/mg [Iddar 2005]
Molecular weight in Clostridium sporogenes: 53000 Da (determined by SDS-PAGE and immunodetection) [Iddar 2005]
pH optimum in Clostridium sporogenes: 8.5 (activity assay) [Iddar 2005]
Temperature optimum in Clostridium sporogenes: 25 °C (activity assay) [Iddar 2005]
Purification in Clostridium sporogenes: cell-free extract preparation [Iddar 2005]
Natural substrates and products in Streptococcus agalactiae: D-glyceraldehyde 3-phosphate + NADP+ + H2O -> 3-phospho-D-glycerate + NADPH + H+ [Iddar 2005]
Cofactors in Streptococcus agalactiae: NADPH [Iddar 2005]
Specific activity in Streptococcus agalactiae: 0.09 µmol/min/mg [Iddar 2005]
Molecular weight in Streptococcus agalactiae: 52000 Da (determined by SDS-PAGE and immunodetection) [Iddar 2005]
pH optimum in Streptococcus agalactiae: 8.5 (activity assay) [Iddar 2005]
Temperature optimum in Streptococcus agalactiae: 25 °C (activity assay) [Iddar 2005]
Purification in Streptococcus agalactiae: cell-free extract preparation [Iddar 2005]
Natural substrates and products in Streptococcus sp.: D-glyceraldehyde 3-phosphate + NADP+ + H2O -> 3-phospho-D-glycerate + NADPH + H+ [Iddar 2005]
Cofactors in Streptococcus sp.: NADPH [Iddar 2005]
Specific activity in Streptococcus sp.: 0.102 µmol/min/mg [Iddar 2005]
Molecular weight in Streptococcus sp.: 53000 Da (determined by SDS-PAGE and immunodetection) [Iddar 2005]
pH optimum in Streptococcus sp.: 8.5 (activity assay) [Iddar 2005]
Temperature optimum in Streptococcus sp.: 25 °C (activity assay) [Iddar 2005]
Purification in Streptococcus sp.: cell-free extract preparation [Iddar 2005]
Cofactors in Cucumis sativus: NADPH [Hyskova 2017]
Expression in Cucumis sativus: down-regulated (immediately following application of hypoosmotic stress, the activity of the enzyme in leaves decreases compared to plants grown in soil. After 3 days, a defense response appears in the form of substantially (2.5fold) increased specific activities in hypoosmotically stressed leaves) [Hyskova 2017]; up-regulated (immediately following application of hypoosmotic stress, the activity of the enzyme in leaves decreases compared to plants grown in soil. After 3 days, a defense response appears in the form of substantially (2.5fold) increased specific activities in hypoosmotically stressed leaves) [Hyskova 2017]; up-regulated (plants exposed to salt stress for three days exhibit significantly (1.6fold) increased specific activity in leaves compared to non-stressed controls grown in soil) [Hyskova 2017]
Source tissue in Cucumis sativus: leaf [Hyskova 2017]; root [Hyskova 2017]
pH optimum in Cucumis sativus: 7.8 (assay at) [Hyskova 2017]
Temperature optimum in Cucumis sativus: 20 °C (assay at) [Hyskova 2017]
Natural substrates and products in Clostridium saccharobutylicum: D-glyceraldehyde 3-phosphate + NADP+ + H2O -> 3-phospho-D-glycerate + NADPH + 2 H+ [Dong 2020]
Cofactors in Clostridium saccharobutylicum: NADP+ [Dong 2020]
Specific activity in Clostridium saccharobutylicum: 5.263 µmol/min/mg (purified recombinant enzyme, pH 8.5, 30°C) [Dong 2020]
Variants in Clostridium saccharobutylicum: CRISPR-Cpf1-assisted engineering of Corynebacterium glutamicum SNK118 for enhanced L-ornithine production by NADP-dependent glyceraldehyde-3-phosphate dehydrogenase and NADH-dependent glutamate dehydrogenase. Insufficient intracellular NADPH content has been recognized as a limiting factor in L-ornithine biosynthesis. Overexpression of NADP-dependent glyceraldehyde 3-phosphate dehydrogenase gene CsgapC from Clostridium saccharobutylicum strain DSM 13864 and NADH-dependent glutamate dehydrogenase gene BsrocG from Bacillus subtilis strain HB-1 results in markedly increased ornithine biosynthesis. The engineered Corynebacterium glutamicum strain KBJ11 (SNK118DELTAargRDELTAargFDELTAncgl2228/pXMJ19-CsgapC-BsrocG) is constructed for L-ornithine overproduction. In fed-batch fermentation, L-ornithine of 88.26 g/l with productivity of 1.23 g/l/h (over 72 h) and yield of 0.414 g/g glucose is achieved by strain KBJ11 in a 10-l bioreactor. High titer and yield of L-ornithine production by microbial fermentation proves that heterologous expression of CsgapC and BsrocG can promote L-ornithine production by Corynebacterium glutamicum strains [Dong 2020]
pH optimum in Clostridium saccharobutylicum: 8.5 (assay at) [Dong 2020]
Temperature optimum in Clostridium saccharobutylicum: 30 °C (assay at) [Dong 2020]
Cloning in Clostridium saccharobutylicum: gene gapC, recombinant expression in Corynebacterium glutamicum strain KBJ11, method optimization, coexpression with gene BsrocG encoding NADH-dependent glutamate dehydrogenase from Bacillus subtilis strain HB-1, recombinant expression in Escherichia coli strain BL21(DE3), subcloning in Escherichia coli strain JM109 [Dong 2020]
Substrates and products in Beta vulgaris: D-glyceraldehyde-3-phosphate + NADP+ => D-3-phosphoglycerate + NADPH [Pupillo 1979]
Cofactors in Beta vulgaris: NADP+ [Pupillo 1979]
Specific activity in Beta vulgaris: 10.7 µmol/min/mg [Pupillo 1979]
Localisation in Beta vulgaris: cytosol [Pupillo 1979]
Source tissue in Beta vulgaris: leaf [Pupillo 1979]
Subunits in Beta vulgaris: tetramer (4 * 53000, SDS-PAGE) [Pupillo 1979]
Molecular weight in Beta vulgaris: 53000 Da (4 * 53000, SDS-PAGE) [Pupillo 1979]; 190000-200000 Da (gel filtration) [Pupillo 1979]
Natural substrates and products in Arachis hypogaea: D-glyceraldehyde-3-phosphate + NADP+ => D-3-phosphoglycerate + NADPH [Kelly 1973]
Cofactors in Arachis hypogaea: NADP+ [Kelly 1973]
Inhibitors (-) in Arachis hypogaea: 3-phosphohydroxypyruvate [Kelly 1973]; D-erythrose 4-phosphate [Kelly 1973]; Phosphoglycolate [Kelly 1973]
KM in Arachis hypogaea: 0.005 mM for NADP+ [Kelly 1973]; 0.025 mM for D-glyceraldehyde 3-phosphate [Kelly 1973]
Source tissue in Arachis hypogaea: cotyledon [Kelly 1973]
Purification in Arachis hypogaea: partial [Kelly 1973]
Natural substrates and products in Bacillus sp. (in: Bacteria): D-glyceraldehyde 3-phosphate + NADP+ + H2O -> 3-phospho-D-glycerate + NADPH + H+ [Iddar 2005]
Cofactors in Bacillus sp. (in: Bacteria): NADPH [Iddar 2005]
Specific activity in Bacillus sp. (in: Bacteria): 0.038 µmol/min/mg [Iddar 2005]
pH optimum in Bacillus sp. (in: Bacteria): 8.5 (activity assay) [Iddar 2005]
Temperature optimum in Bacillus sp. (in: Bacteria): 25 °C (activity assay) [Iddar 2005]
Purification in Bacillus sp. (in: Bacteria): cell-free extract preparation [Iddar 2005]
Natural substrates and products in Clostridium pasteurianum: D-glyceraldehyde 3-phosphate + NADP+ + H2O -> 3-phospho-D-glycerate + NADPH + H+ [Iddar 2005]
Cofactors in Clostridium pasteurianum: NADPH [Iddar 2005]
Specific activity in Clostridium pasteurianum: 0.06 µmol/min/mg [Iddar 2005]
pH optimum in Clostridium pasteurianum: 8.5 (activity assay) [Iddar 2005]
Temperature optimum in Clostridium pasteurianum: 25 °C (activity assay) [Iddar 2005]
Purification in Clostridium pasteurianum: cell-free extract preparation [Iddar 2005]
Natural substrates and products in Synechococcus elongatus PCC 7942 = FACHB-805: D-glyceraldehyde 3-phosphate + phosphate + NADP+ <=> 3-phospho-D-glyceroyl phosphate + NADPH + H+ [Kitatani 2006]
Cofactors in Synechococcus elongatus PCC 7942 = FACHB-805: NADH [Kitatani 2006]; NADPH [Kitatani 2006]
Metals and ions in Synechococcus elongatus PCC 7942 = FACHB-805: sulfate [Kitatani 2006]
Crystal structure in Synechococcus elongatus PCC 7942 = FACHB-805: the structure of NADP-dependent apo-glyceraldehyde-3-phosphate dehydrogenase is solved by molecular replacement and refined to an R of 21.7% and Rfree of 27.5% at 2.9 A resolution [Kitatani 2006]
Substrates and products in Clostridium beijerinckii: recombinant CbgapC shows no catalytic activity [Dong 2020]
Cofactors in Clostridium beijerinckii: NADP+ [Dong 2020]
pH optimum in Clostridium beijerinckii: 8.5 (assay at) [Dong 2020]
Temperature optimum in Clostridium beijerinckii: 30 °C (assay at) [Dong 2020]
Cloning in Clostridium beijerinckii: gene gapC, recombinant expression in Escherichia coli strain BL21(DE3), subcloning in Escherichia coli strain JM109 [Dong 2020]
Substrates and products in Saccharolobus solfataricus P2: D-glyceraldehyde-3-phosphate + NAD+ => D-3-phosphoglycerate + NADH + H+ (weak reaction) [Ettema 2007]; D-glyceraldehyde-3-phosphate + NADP+ => D-3-phosphoglycerate + NADPH + H+ [Ettema 2007]; DL-glyceraldehyde 3-phosphate + NAD+ + H2O => 3-phospho-DL-glycerate + NADH + H+ (NADP+ is much more efficient than NAD+) [Ettema 2007]; DL-glyceraldehyde 3-phosphate + NADP+ + H2O => 3-phospho-DL-glycerate + NADPH + H+ [Ettema 2007]; the enzyme shows only negligible activity with NAD+ [Ettema 2007]; D-glyceraldehyde 3-phosphate + NADP+ + H2O -> 3-phospho-D-glycerate + NADPH + 2 H+ [Ito 2014]
Substrates and products in Talipariti tiliaceum: D-glyceraldehyde 3-phosphate + NADP+ + H2O => 3-phospho-D-glycerate + NADPH + H+ [Wu 2007]; D-glyceraldehyde-3-phosphate + NADP+ -> D-3-phosphoglycerate + NADPH [Wu 2007]
Cofactors in Talipariti tiliaceum: NADP+ [Wu 2007]
Localisation in Talipariti tiliaceum: cytosol [Wu 2007]
Source tissue in Talipariti tiliaceum: leaf [Wu 2007]
Natural substrates and products in Oryza sativa: ALDH superfamily represents a group of enzymes that catalyze the oxidation of endogenous and exogenous aldehydes to the corresponding carboxylic acids [Gao 2009]
Cofactors in Oryza sativa: NADP+ [Gao 2009]
Source tissue in Oryza sativa: leaf [Gao 2009]
Molecular weight in Oryza sativa: 53400 Da [Gao 2009]
Cloning in Oryza sativa: into the pGEM-T easy vector for sequencing [Gao 2009]
Natural substrates and products in Asterionella formosa: D-glyceraldehyde 3-phosphate + NADP+ + H2O -> 3-phospho-D-glycerate + NADPH + H+ [Avilan 2012]
Cofactors in Asterionella formosa: NADP+ [Avilan 2012]
Activators (+) in Asterionella formosa: NADP+ (there is a 1.5fold increase of enzyme activity with NADP+ at concentrations higher than 0.5 mM) [Avilan 2012]
Inhibitors (-) in Asterionella formosa: NADPH (NADPH causes a large inhibition in enzyme activity even at very low concentrations (0.01-0.02?mM)) [Avilan 2012]
Expression in Asterionella formosa: the enzyme is not down-regulated in the dark [Avilan 2012]
pH optimum in Asterionella formosa: 6.2-8.1 [Avilan 2012]
Natural substrates and products in Pseudocharaciopsis ovalis: D-glyceraldehyde 3-phosphate + NADP+ + H2O -> 3-phospho-D-glycerate + NADPH + H+ [Avilan 2012]
Cofactors in Pseudocharaciopsis ovalis: NADP+ [Avilan 2012]
Activators (+) in Pseudocharaciopsis ovalis: NADP+ (there is a small increase of enzyme activity with NADP+ at concentrations higher than 0.5 mM) [Avilan 2012]
Inhibitors (-) in Pseudocharaciopsis ovalis: NADPH (under oxidized conditions, NADPH causes a large inhibition in enzyme activity even at very low concentrations (0.01-0.02 mM)) [Avilan 2012]
Expression in Pseudocharaciopsis ovalis: down-regulated (the enzyme is down-regulated in the dark) [Avilan 2012]
pH optimum in Pseudocharaciopsis ovalis: 8-9 [Avilan 2012]

Enzyme: EC 1.2.1.9: glyceraldehyde-3-phosphate dehydrogenase (NADP+).
Protein in Streptococcus pyogenes: studied in [Iddar 2003]; gapN (Q2HQR3) [Iddar 2005]
Names used in Streptococcus pyogenes: non-phosphorylating NADP-dependent glyceraldehyde-3-phosphate dehydrogenase [Iddar 2003]; GAPDHN [Iddar 2005]; glyceraldehyde-3-phosphate dehydrogenase (NADP+) [Iddar 2005]; non phosphorylating glyceraldehyde-3-phosphate dehydrogenase [Iddar 2005]
Protein in Hevea brasiliensis: studied in [Jacob 1972]
Protein in Zea mays: maize [Kelly 1973]; studied in [Bustos 2008]
Names used in Zea mays: non-phosphorylating glyceraldehyde-3-phosphate dehydrogenase [Bustos 2008]; NP-Ga3PDHase [Bustos 2008]
Protein in Synechococcus sp.: not light-inducible [Tamoi 1996]; PCC 7942, enzyme not clearly distinctable from chloroplastidic from, EC 1.2.1.12 [Nakamura 2001]
Protein in Thermococcus kodakarensis: studied in [Matsubara 2011]
Names used in Thermococcus kodakarensis: GAPN [Matsubara 2011]; non-phosphorylating GAP dehydrogenase [Matsubara 2011]
Protein in Pisum sativum: light-inducible [Kelly 1973]
Protein in Bacillus cereus: gapN (Q2HQS1) [Iddar 2005]
Names used in Bacillus cereus: GAPDHN [Iddar 2005]; glyceraldehyde-3-phosphate dehydrogenase (NADP+) [Iddar 2005]; non phosphorylating glyceraldehyde-3-phosphate dehydrogenase [Iddar 2005]
Protein in Bacillus licheniformis: gapN (Q2HQS0) [Iddar 2005]
Names used in Bacillus licheniformis: GAPDHN [Iddar 2005]; glyceraldehyde-3-phosphate dehydrogenase (NADP+) [Iddar 2005]; non phosphorylating glyceraldehyde-3-phosphate dehydrogenase [Iddar 2005]
Protein in Bacillus thuringiensis: gapN (Q2HQR5) [Iddar 2005]
Names used in Bacillus thuringiensis: GAPDHN [Iddar 2005]; glyceraldehyde-3-phosphate dehydrogenase (NADP+) [Iddar 2005]; non phosphorylating glyceraldehyde-3-phosphate dehydrogenase [Iddar 2005]
Protein in Clostridioides difficile: gapN (Q2HQR4) [Iddar 2005]
Names used in Clostridioides difficile: GAPDHN [Iddar 2005]; glyceraldehyde-3-phosphate dehydrogenase (NADP+) [Iddar 2005]; non phosphorylating glyceraldehyde-3-phosphate dehydrogenase [Iddar 2005]
Protein in Clostridium perfringens: gapN (Q2HQR8) [Iddar 2005]
Names used in Clostridium perfringens: GAPDHN [Iddar 2005]; glyceraldehyde-3-phosphate dehydrogenase (NADP+) [Iddar 2005]; non phosphorylating glyceraldehyde-3-phosphate dehydrogenase [Iddar 2005]
Protein in Clostridium sporogenes: gapN (Q2HQR6) [Iddar 2005]
Names used in Clostridium sporogenes: GAPDHN [Iddar 2005]; glyceraldehyde-3-phosphate dehydrogenase (NADP+) [Iddar 2005]; non phosphorylating glyceraldehyde-3-phosphate dehydrogenase [Iddar 2005]
Protein in Streptococcus agalactiae: gapN (Q2HQS4) [Iddar 2005]
Names used in Streptococcus agalactiae: GAPDHN [Iddar 2005]; glyceraldehyde-3-phosphate dehydrogenase (NADP+) [Iddar 2005]; non phosphorylating glyceraldehyde-3-phosphate dehydrogenase [Iddar 2005]
Protein in Streptococcus sp.: gapN (Q2HQS3) [Iddar 2005]
Names used in Streptococcus sp.: GAPDHN [Iddar 2005]; glyceraldehyde-3-phosphate dehydrogenase (NADP+) [Iddar 2005]; non phosphorylating glyceraldehyde-3-phosphate dehydrogenase [Iddar 2005]
Protein in Cucumis sativus: studied in [Hyskova 2017]
Names used in Cucumis sativus: non-phosphorylating glyceraldehyde-phosphate dehydrogenase [Hyskova 2017]; NP-GAPDH [Hyskova 2017]
Protein in Clostridium saccharobutylicum: studied in [Dong 2020]
Names used in Clostridium saccharobutylicum: CsgapC [Dong 2020]; GAPC [Dong 2020]; NADP-dependent glyceraldehyde 3-phosphate dehydrogenase [Dong 2020]
Protein in Beta vulgaris: sugar beet [Pupillo 1979]
Names used in Beta vulgaris: glyceraldehyde 3-phosphate:NADP+ reductase, non-phosphorylating [Pupillo 1979]
Protein in Arachis hypogaea: peanut [Kelly 1973]
Protein in Bacillus sp. (in: Bacteria): studied in [Iddar 2005]
Names used in Bacillus sp. (in: Bacteria): GAPDHN [Iddar 2005]; glyceraldehyde-3-phosphate dehydrogenase (NADP+) [Iddar 2005]; non phosphorylating glyceraldehyde-3-phosphate dehydrogenase [Iddar 2005]
Protein in Clostridium pasteurianum: gapN (Q2HQR7) [Iddar 2005]
Names used in Clostridium pasteurianum: GAPDHN [Iddar 2005]; glyceraldehyde-3-phosphate dehydrogenase (NADP+) [Iddar 2005]; non phosphorylating glyceraldehyde-3-phosphate dehydrogenase [Iddar 2005]
Protein in Synechococcus elongatus PCC 7942 = FACHB-805: studied in [Kitatani 2006]
Names used in Synechococcus elongatus PCC 7942 = FACHB-805: apo-GAPDH [Kitatani 2006]; apo-glyceraldehyde-3-phosphate dehydrogenase [Kitatani 2006]; glyceraldehyde-3-phosphate dehydrogenase (NADP+) [Kitatani 2006]
Protein in Clostridium beijerinckii: studied in [Dong 2020]
Names used in Clostridium beijerinckii: CbgapC [Dong 2020]; GAPC [Dong 2020]; NADP-dependent glyceraldehyde 3-phosphate dehydrogenase [Dong 2020]
Protein in Saccharolobus solfataricus P2: gapN-3 (Q97U30), gapN-2 (Q97XA5), gapN-1 (Q97XS9) (gapN-2 (Q97XA5): isozyme Gap-N2; gapN-1 (Q97XS9): isozyme GapN-1) [Ettema 2007]; gapN-3 (Q97U30) [Ito 2014]
Protein in Talipariti tiliaceum: studied in [Wu 2007]
Names used in Talipariti tiliaceum: GAPDH [Wu 2007]; NADP-dependent nonphosphorylating glyceraldehyde-3-phosphate dehydrogenase [Wu 2007]
Protein in Oryza sativa: Os08g0440800 (Q6Z9G0) [Gao 2009]
Names used in Oryza sativa: NADP-dependent glyceraldehyde-3-phosphate dehydrogenase [Gao 2009]; OsALDH11 [Gao 2009]
Protein in Asterionella formosa: studied in [Avilan 2012]
Names used in Asterionella formosa: NADPH-dependent GAPDH [Avilan 2012]
Protein in Pseudocharaciopsis ovalis: studied in [Avilan 2012]
Names used in Pseudocharaciopsis ovalis: NADPH-dependent GAPDH [Avilan 2012]

References:
[Pupillo 1979] Pupillo, P.; Faggiani, R. Subunit structure of three glyceraldehyde 3-phosphate dehydrogenases of some flowering plants (1979), Arch. Biochem. Biophys., 194, 581-592.
[Kelly 1973] Kelly, G.J.; Gibbs, M. Nonreversible D-glyceraldehyde 3-phosphate dehydrogenase of plant tissue (1973), Plant Physiol., 52, 111-118.
[Jacob 1972] Jacob, J.L.; D'Auzac, J. Glyceraldehyde-3-phosphate dehydrogenase from the latex of Hevea brasiliensis. Comparative study with its phosphorylating homologue (1972), Eur. J. Biochem., 31, 255-265.
[Tamoi 1996] Tamoi, M.; Ishikawa, T.; Takeda, T.; Shigeoka, S. Enzymic and molecular characterization of NADP-dependent glyceraldehyde-3-phosphate dehydrogenase from Synechoccocus PCC 7942: resistance of the enzyme to hydrogen peroxide (1996), Biochem. J., 316, 685-690.
[Nakamura 2001] Nakamura, Y.; Tada, T.; Wada, K.; Kinoshita, T.; Tamoi, M.; Shigeoka, S.; Nishimura, K. Crystallization and preliminary X-ray diffraction analysis of NADP-dependent glyceraldehyde-3-phosphate dehydrogenase of Synechococcus PCC 7942 (2001), Acta Crystallogr. Sect. D, 57, 879-881.
[Iddar 2003] Iddar, A.; Valverde, F.; Serrano, A.; Soukri, A. Purification of recombinant non-phosphorylating NADP-dependent glyceraldehyde-3-phosphate dehydrogenase from Streptococcus pyogenes expressed in E. coli (2003), Mol. Cell. Biochem., 247, 195-203.
[Kitatani 2006] Kitatani, T.; Nakamura, Y.; Wada, K.; Kinoshita, T.; Tamoi, M.; Shigeoka, S.; Tada, T. Structure of apo-glyceraldehyde-3-phosphate dehydrogenase from Synechococcus PCC7942 (2006), Acta crystallogr. Sect. F, 62, 727-730.
[Iddar 2005] Iddar, A.; Valverde, F.; Assobhei, O.; Serrano, A.; Soukri, A. Widespread occurrence of non-phosphorylating glyceraldehyde-3-phosphate dehydrogenase among gram-positive bacteria (2005), Int. Microbiol., 8, 251-258.
[Ettema 2007] Ettema, T.J.; Ahmed, H.; Geerling, A.C.; van der Oost, J.; Siebers, B. The non-phosphorylating glyceraldehyde-3-phosphate dehydrogenase (GAPN) of Sulfolobus solfataricus: a key-enzyme of the semi-phosphorylative branch of the Entner-Doudoroff pathway. (2007), Extremophiles, 12, 75-88.
[Wu 2007] Wu, L.; Tang, T.; Zhou, R.; Shi, S. PCR-mediated recombination of the amplification products of the Hibiscus tiliaceus cytosolic glyceraldehyde-3-phosphate dehydrogenase gene (2007), J. Biochem. Mol. Biol., 40, 172-179.
[Bustos 2008] Bustos, D.M.; Bustamante, C.A.; Iglesias, A.A. Involvement of non-phosphorylating glyceraldehyde-3-phosphate dehydrogenase in response to oxidative stress (2008), J. Plant Physiol., 165, 456-461.
[Gao 2009] Gao, C.; Han, B. Evolutionary and expression study of the aldehyde dehydrogenase (ALDH) gene superfamily in rice (Oryza sativa) (2009), Gene, 431, 86-94.
[Ito 2014] Ito, F.; Miyake, M.; Fushinobu, S.; Nakamura, S.; Shimizu, K.; Wakagi, T. Engineering the allosteric properties of archaeal non-phosphorylating glyceraldehyde-3-phosphate dehydrogenases (2014), Biochim. Biophys. Acta, 1844, 759-766.
[Avilan 2012] Avilan, L.; Maberly, S.; Mekhalfi, M.; Plateau, J.; Puppo, C.; Gontero, B. Regulation of glyceraldehyde-3-phosphate dehydrogenase in the eustigmatophyte Pseudocharaciopsis ovalis is intermediate between a chlorophyte and a diatom (2012), Eur. J. Phycol., 47, 207-215.
[Matsubara 2011] Matsubara, K.; Yokooji, Y.; Atomi, H.; Imanaka, T. Biochemical and genetic characterization of the three metabolic routes in Thermococcus kodakarensis linking glyceraldehyde 3-phosphate and 3-phosphoglycerate (2011), Mol. Microbiol., 81, 1300-1312.
[Hyskova 2017] Hyskova, V.; Pliskova, V.; Cerveny, V.; Ryslava, H. NADP-dependent enzymes are involved in response to salt and hypoosmotic stress in cucumber plants (2017), Gen. Physiol. Biophys., 36, 247-258 .
[Dong 2020] Dong, J.; Kan, B.; Liu, H.; Zhan, M.; Wang, S.; Xu, G.; Han, R.; Ni, Y. CRISPR-Cpf1-assisted engineering of Corynebacterium glutamicum SNK118 for enhanced L-ornithine production by NADP-dependent glyceraldehyde-3-phosphate dehydrogenase and NADH-dependent glutamate dehydrogenase (2020), Appl. Biochem. Biotechnol., 191, 955-967 .